Organism: Rattus norvegicus

Receptors in cell-cell communication lists:
Ngfr (Tumor necrosis factor receptor superfamily member 16): listed by ConnectomeDB2025; inferred from the human pair; PMID 27434667
Ntrk1 (High affinity nerve growth factor receptor): listed by ConnectomeDB2025; PMID 17439940
Ntrk2 (BDNF/NT-3 growth factors receptor): listed by ConnectomeDB2025; inferred from the human pair; PMID 8621424
Ntrk3 (NT-3 growth factor receptor): listed by ConnectomeDB2025; inferred from the human pair; PMID 7679912, 9488719

Ligand: Ntf3
Protein name: Neurotrophin-3